PIK3CA (phosphoinositide-3-kinase, catalytic, alpha polypeptide)
Signalling relations curated in SPIKE. Organism: Homo sapiens.

- Member of: PI3K-catalytic subunit [cytosol] (family); PI3K (complex); PI3K - p110 (family)
- Upstream: GNA11 inhibits (-) PIK3CA [Kraus 2004, PMID 15313914]
- Upstream: SRC activates (+) PIK3CA [Kraus 2003, PMID 12750372]
- Upstream: FOXO3 activates (+) PIK3CA by transcription regulation [Hui 2008, PMID 18644865]
- Downstream: PIK3CA activates (+) PIP3 [Kraus 2004, PMID 15313914]
- Downstream: PIK3CA activates (+) Akt [Chung 2006, PMID 17053865] [Downward 1998, PMID 9561851] [Osaki 2004, PMID 15505410]
- Interacts with: PIK3R1 (IP) [PMID 20018188]; IRS1 (IP) [PMID 16150444]; IRS2 [PMID 9113989]